# (GalNAc)1 (GlcNAc)1 (Man)1 (Rib-ol)2 (Xyl)1 (P)3 (Ser/Thr)1
KEGG glycan G13095

[Properties]
- Mass: 1208.9 (Ser/Thr)
- Composition: (GalNAc)1 (GlcNAc)1 (Man)1 (Rib-ol)2 (Xyl)1 (P)3 (Ser/Thr)1

[Pathways]
- Mannose type O-glycan biosynthesis (map00515)
- Metabolic pathways (map01100)

[Modules]
- O-glycan biosynthesis, mannose type (core M3) (M00872)
